Organism: Homo sapiens
Source: CellTypist, cell type

Members (23):
ANKRD34B, C1QA, CD14, CD207, COTL1, CST3, CX3CR1, FCGR3A, FCN1, FTL, HES4, HLA-DPB1, IGKC, LYZ, MS4A7, MTARC1, S100A12, S100A9, SAT1, TRAC, TRBV10-1, TRBV10-2, TYROBP

Category: Monocytes